An enzyme

Reaction
D-sorbitol + acceptor = L-sorbose + reduced acceptor

Reactions in KEGG
D-Sorbitol + Acceptor <=> L-Sorbose + Reduced acceptor (R01697)
D-Sorbitol + FAD <=> FADH2 + L-Sorbose (R02925)

Substrates
D-sorbitol; acceptor

Products
L-sorbose; reduced acceptor

Pathways
Fructose and mannose metabolism (map00051)
Metabolic pathways (map01100)

Name of this enzyme: D-sorbitol dehydrogenase (acceptor)
EC 1.1.99.21
Class: Oxidoreductases > Acting on the CH-OH group of donors > With unknown physiological acceptors
Systematic name: D-sorbitol:acceptor 1-oxidoreductase
Also called: D-sorbitol:(acceptor) 1-oxidoreductase

Comment
A flavoprotein (FAD).

Orthologs
D-sorbitol/glycerol dehydrogenase (acceptor) large subunit (sldA, K08261)
D-sorbitol/glycerol dehydrogenase (acceptor) small subunit (sldB, K28751)

History
EC 1.1.99.21 created 1989

References
Shinagawa E and Ameyama M. Purification and characterization of D-sorbitol dehydrogenase from membrane of Gluconobacter suboxydans var-alpha. Agric Biol Chem 46:135-141 (1982)
